MNXR111323: R07730

Reaction: 3-hydroxyanthranilate + H(+) = 2-hydroxylaminobenzoic acid
Mass and charge balanced.
EC numbers: 5.4.99.-

The same reaction in each source database:
- KEGG R07730: o-Hydroxylaminobenzoate <=> 3-Hydroxyanthranilate
- MetaCyc RXN-8846: 2-hydroxylaminobenzoate => 3-hydroxyanthranilate
- ModelSEED rxn07544 (R07730): o-Hydroxylaminobenzoate = 3-Hydroxyanthranilate
